RHEA:42692: starch synthase (maltosyl-transferring)

Enzyme classification: EC 2.4.99.16, starch synthase (maltosyl-transferring)
Equation: alpha-maltose 1-phosphate + [(1->4)-alpha-D-glucosyl](n) = [(1->4)-alpha-D-glucosyl](n+2) + phosphate
Left side:
- alpha-maltose 1-phosphate [maltose 1-phosphate(2−)]: CHEBI:63576; formula C12H21O14P, charge -2; SMILES O=P([O-])([O-])O[C@H]1O[C@H](CO)[C@@H](O[C@H]2O[C@H](CO)[C@@H](O)[C@H](O)[C@H]2O)[C@H](O)[C@H]1O
- [(1->4)-alpha-D-glucosyl](n): POLYMER:9584; formula H2O(C6H10O5)n, charge (0)(0)n; polymer of CHEBI:15444
Right side:
- [(1->4)-alpha-D-glucosyl](n+2): POLYMER:10183; formula H2O(C6H10O5)n+2, charge (0)(0)n+2; polymer of CHEBI:15444
- phosphate [hydrogenphosphate]: CHEBI:43474; formula HO4P, charge -2; SMILES O=P([O-])([O-])O
Status: approved, chemically balanced.
Cross-references: KEGG R09994; MetaCyc RXN-13028

Enzymes curated in Swiss-Prot (22 proteins, 21 organisms):
- Mycobacterium tuberculosis (strain ATCC 25618 / H37Rv): glgE, Alpha-1,4-glucan:maltose-1-phosphate maltosyltransferase (P9WQ17; experimental; PMID:20305657)
- Mycolicibacterium smegmatis (strain ATCC 700084 / mc(2)155) (Mycobacterium smegmatis): glgE, Alpha-1,4-glucan:maltose-1-phosphate maltosyltransferase (Q9RP48; experimental; PMID:20118231)
- Streptomyces coelicolor (strain ATCC BAA-471 / A3(2) / M145): glgE2, Alpha-1,4-glucan:maltose-1-phosphate maltosyltransferase 2 (Q9KY04; experimental; PMID:21914799); glgE1, Alpha-1,4-glucan:maltose-1-phosphate maltosyltransferase 1 (Q9L1K2; experimental; PMID:21914799)
- Arcanobacterium haemolyticum (strain ATCC 9345 / DSM 20595 / CCM 5947 / CCUG 17215 / LMG 16163 / NBRC 15585 / NCTC 8452 / 11018): glgE, Alpha-1,4-glucan:maltose-1-phosphate maltosyltransferase (D7BMJ2; by sequence model)
- Bifidobacterium animalis subsp. lactis (strain Bl-04 / DGCC2908 / RB 4825 / SD5219): glgE, Alpha-1,4-glucan:maltose-1-phosphate maltosyltransferase (C6A9K7; by sequence model)
- Bifidobacterium longum (strain NCC 2705): glgE, Alpha-1,4-glucan:maltose-1-phosphate maltosyltransferase (Q8G784; by sequence model)
- Burkholderia pseudomallei (strain K96243): glgE, Alpha-1,4-glucan:maltose-1-phosphate maltosyltransferase (Q63T93)
- Cereibacter sphaeroides (Rhodobacter sphaeroides): glgE, Alpha-1,4-glucan:maltose-1-phosphate maltosyltransferase (Q9JN46; by sequence model)
- Cereibacter sphaeroides (strain ATCC 17023 / DSM 158 / JCM 6121 / CCUG 31486 / LMG 2827 / NBRC 12203 / NCIMB 8253 / ATH 2.4.1.) (Rhodobacter sphaeroides): glgE, Alpha-1,4-glucan:maltose-1-phosphate maltosyltransferase (Q3J3M8; by sequence model)
- Chlorobaculum tepidum (strain ATCC 49652 / DSM 12025 / NBRC 103806 / TLS) (Chlorobium tepidum): glgE, Alpha-1,4-glucan:maltose-1-phosphate maltosyltransferase (Q8KAR6; by sequence model)
- Corynebacterium glutamicum (strain ATCC 13032 / DSM 20300 / JCM 1318 / BCRC 11384 / CCUG 27702 / LMG 3730 / NBRC 12168 / NCIMB 10025 / NRRL B-2784 / 534): glgE, Alpha-1,4-glucan:maltose-1-phosphate maltosyltransferase (Q8NR39; by sequence model)
- Corynebacterium pseudotuberculosis (strain 1002): glgE, Alpha-1,4-glucan:maltose-1-phosphate maltosyltransferase (D9Q7U8; by sequence model)
- Methylacidiphilum infernorum (isolate V4) (Methylokorus infernorum (strain V4)): glgE, Alpha-1,4-glucan:maltose-1-phosphate maltosyltransferase (B3DYJ8; by sequence model)
- Mycobacterium bovis (strain ATCC BAA-935 / AF2122/97): glgE, Alpha-1,4-glucan:maltose-1-phosphate maltosyltransferase (P63532; by sequence model)
- Mycobacterium tuberculosis (strain CDC 1551 / Oshkosh): glgE, Alpha-1,4-glucan:maltose-1-phosphate maltosyltransferase (P9WQ16)
- Myxococcus xanthus (strain DK1622): glgE, Alpha-1,4-glucan:maltose-1-phosphate maltosyltransferase (Q1D651; by sequence model)
- Picrophilus torridus (strain ATCC 700027 / DSM 9790 / JCM 10055 / NBRC 100828 / KAW 2/3): glgE, Alpha-1,4-glucan:maltose-1-phosphate maltosyltransferase (Q6L2Z8; by sequence model)
- Pseudomonas aeruginosa (strain ATCC 15692 / DSM 22644 / CIP 104116 / JCM 14847 / LMG 12228 / 1C / PRS 101 / PAO1): glgE, Alpha-1,4-glucan:maltose-1-phosphate maltosyltransferase (Q9I1W4; by sequence model)
- Rhodospirillum rubrum (strain ATCC 11170 / ATH 1.1.1 / DSM 467 / LMG 4362 / NCIMB 8255 / S1): glgE, Alpha-1,4-glucan:maltose-1-phosphate maltosyltransferase (Q2RTZ1; by sequence model)
- Salinibacter ruber (strain DSM 13855 / M31): glgE, Alpha-1,4-glucan:maltose-1-phosphate maltosyltransferase (Q2S498; by sequence model)
- Xanthomonas campestris pv. campestris (strain ATCC 33913 / DSM 3586 / NCPPB 528 / LMG 568 / P 25): glgE, Alpha-1,4-glucan:maltose-1-phosphate maltosyltransferase (Q8PE50; by sequence model)

Literature: PMID:21914799, PMID:20118231
